D-galactose:NADP+ 1-oxidoreductase
KEGG reaction R01096

Equation
D-Galactose + NADP+ <=> D-Galactono-1,5-lactone + NADPH + H+

Compounds
- NADPH (C00005, C21H30N7O17P3)
- NADP+ (C00006, C21H29N7O17P3)
- H+ (C00080, H)
- D-Galactose (C00124, C6H12O6)
- D-Galactono-1,5-lactone (C02669, C6H10O6)

Substrate-product pairs
- NADPH / NADP+ (RC00001)
- D-Galactose / D-Galactono-1,5-lactone (RC00066)

Pathways
- Galactose metabolism (map00052)

Enzymes
- galactose 1-dehydrogenase (NADP+) (EC 1.1.1.120)
- aldose 1-dehydrogenase [NAD(P)+] (EC 1.1.1.359)
- glucose/galactose 1-dehydrogenase (EC 1.1.1.360)
- D-galactose 1-dehydrogenase (EC 1.1.1.48)

Orthologs
- glucose/galactose 1-dehydrogenase (NADP+) (gdh2, gdhA, K18124)
- aldose 1-dehydrogenase [NAD(P)+] (ssgdh, K18125)

Comment
- NAD+ (ec 1.1.1.48, see R08544)
